EC 2.3.1.61: dihydrolipoyllysine-residue succinyltransferase

Reaction catalysed:
- N(6)-[(R)-dihydrolipoyl]-L-lysyl-[protein] + succinyl-CoA = N(6)-[(R)-S(8)-succinyldihydrolipoyl]-L-lysyl-[protein] + CoA
Other names: dihydrolipoamide S-succinyltransferase; dihydrolipoamide succinyltransferase; dihydrolipoic transsuccinylase; dihydrolipolyl transsuccinylase; dihydrolipoyl transsuccinylase; lipoate succinyltransferase; lipoic transsuccinylase; lipoyl transsuccinylase; succinyl-CoA:dihydrolipoamide S-succinyltransferase; succinyl-CoA:dihydrolipoate S-succinyltransferase
Comments:
- A multimer (24-mer) of this enzyme forms the core of the multienzyme complex, and binds tightly both EC 1.2.4.2 and EC 1.8.1.4.
- The lipoyl group of this enzyme is reductively succinylated by EC 1.2.4.2, and the only observed direction catalyzed by EC 2.3.1.61 is that where this succinyl group is passed to coenzyme A.
Class: Transferases (EC 2.-.-.-) > Acyltransferases (EC 2.3.-.-) > Transferring groups other than amino-acyl groups (EC 2.3.1.-)
Rhea reactions: N(6)-[(R)-dihydrolipoyl]-L-lysyl-[protein] + succinyl-CoA = N(6)-[(R)-S(8)-succinyldihydrolipoyl]-L-lysyl-[protein] + CoA (RHEA:15213)
Cofactors recorded on its proteins: (R)-lipoate (45), Mg(2+) (14), thiamine diphosphate (14)
Pathways recorded on its proteins:
- Amino-acid degradation; L-lysine degradation via saccharopine pathway; glutaryl-CoA from L-lysine (45)
- Carbohydrate metabolism; tricarboxylic acid cycle; succinyl-CoA from 2-oxoglutarate (dehydrogenase route) (14)
- Carbohydrate metabolism; tricarboxylic acid cycle; succinate from 2-oxoglutarate (transferase route) (13)
- Carbohydrate metabolism; tricarboxylic acid cycle (6)

Swiss-Prot proteins (59 in 58 organisms):
- Arabidopsis thaliana (Mouse-ear cress): At5g55070 (Q9FLQ4), At4g26910 (Q8H107)
- Azotobacter vinelandii: sucB (P20708)
- Bacillus subtilis (strain 168): odhB (P16263)
- Bartonella quintana (strain Toulouse) (Rochalimaea quintana): sucB (Q6FYD4)
- Bartonella vinsonii subsp. berkhoffii: sucB (Q8GCY1)
- Bos taurus (Bovine): DLST (P11179)
- Buchnera aphidicola subsp. Acyrthosiphon pisum (strain APS) (Acyrthosiphon pisum symbiotic bacterium): sucB (P57389)
- Buchnera aphidicola subsp. Baizongia pistaciae (strain Bp): sucB (Q89AJ6)
- Buchnera aphidicola subsp. Schizaphis graminum (strain Sg): sucB (Q8K9N2)
- Corynebacterium glutamicum (strain ATCC 13032 / DSM 20300 / JCM 1318 / BCRC 11384 / CCUG 27702 / LMG 3730 / NBRC 12168 / NCIMB 10025 / NRRL B-2784 / 534): odhA (Q8NRC3)
- Cupriavidus necator (strain ATCC 17699 / DSM 428 / KCTC 22496 / NCIMB 10442 / H16 / Stanier 337) (Ralstonia eutropha): sucB (P52993)
- Delftia acidovorans (Pseudomonas acidovorans) (Comamonas acidovorans): sucB (P83708)
- Dictyostelium discoideum (Social amoeba): odhB (Q869Y7)
- Escherichia coli (strain K12): sucB (P0AFG6)
- Escherichia coli O157:H7: sucB (P0AFG7)
- Haemophilus influenzae (strain ATCC 51907 / DSM 11121 / KW20 / Rd): sucB (P45302)
- Homo sapiens (Human): DLST (P36957)
- Mesocricetus auratus (Golden hamster): DLST (P86219)
- Mus musculus (Mouse): Dlst (Q9D2G2)
- Mycobacterium bovis (strain ATCC BAA-935 / AF2122/97): kgd (Q7U0A6)
- Mycobacterium bovis (strain BCG / Pasteur 1173P2): kgd (A1KI36)
- Mycobacterium leprae (strain TN): kgd (Q9CC97)
- Mycobacterium sp. (strain JLS): kgd (A3Q3N5)
- Mycobacterium sp. (strain KMS): kgd (A1UK81)
- Mycobacterium sp. (strain MCS): kgd (Q1B4V6)
- Mycobacterium tuberculosis (strain ATCC 25177 / H37Ra): kgd (A5U1U6)
- Mycobacterium tuberculosis (strain ATCC 25618 / H37Rv): kgd (P9WIS5)
- Mycobacterium tuberculosis (strain CDC 1551 / Oshkosh): kgd (P9WIS4)
- Mycobacterium ulcerans (strain Agy99): kgd (A0PVU7)
- Mycolicibacterium paratuberculosis (strain ATCC BAA-968 / K-10) (Mycobacterium paratuberculosis): kgd (Q73WX4)
- Mycolicibacterium smegmatis (strain ATCC 700084 / mc(2)155) (Mycobacterium smegmatis): kgd (A0R2B1)
- Mycolicibacterium vanbaalenii (strain DSM 7251 / JCM 13017 / BCRC 16820 / KCTC 9966 / NRRL B-24157 / PYR-1) (Mycobacterium vanbaalenii): kgd (A1TDK2)
- Pseudomonas aeruginosa (strain ATCC 15692 / DSM 22644 / CIP 104116 / JCM 14847 / LMG 12228 / 1C / PRS 101 / PAO1): sucB (Q9I3D2)
- Pseudomonas putida (Arthrobacter siderocapsulatus): sucB (P31051)
- Rattus norvegicus (Rat): Dlst (Q01205)
- Rickettsia bellii (strain RML369-C): sucB (Q1RHI5)
- Rickettsia conorii (strain ATCC VR-613 / Malish 7): sucB (Q92J43)
- Rickettsia felis (strain ATCC VR-1525 / URRWXCal2) (Rickettsia azadi): sucB (Q4UKI7)
- Rickettsia prowazekii (strain Madrid E): sucB (Q9ZDY4)
- Rickettsia typhi (strain ATCC VR-144 / Wilmington): sucB (Q68XI8)
- Saccharomyces cerevisiae (strain ATCC 204508 / S288c) (Baker's yeast): KGD2 (P19262)
- Schizosaccharomyces pombe (strain 972 / ATCC 24843) (Fission yeast): kgd2 (O94681)
- Solanum tuberosum (Potato): P81896
- Staphylococcus aureus (strain COL): odhB (Q5HG07)
- Staphylococcus aureus (strain MRSA252): odhB (Q6GGZ6)
- Staphylococcus aureus (strain MSSA476): odhB (Q6G9E9)
- Staphylococcus aureus (strain MW2): odhB (Q8NWR7)
- Staphylococcus aureus (strain Mu50 / ATCC 700699): odhB (Q99U75)
- Staphylococcus aureus (strain N315): odhB (Q7A5N4)
- Staphylococcus aureus (strain NCTC 8325 / PS 47): odhB (Q2FYM2)
- Staphylococcus aureus (strain USA300): odhB (Q2FH26)
- Staphylococcus aureus (strain bovine RF122 / ET3-1): odhB (Q2YY06)
- Staphylococcus epidermidis (strain ATCC 12228 / FDA PCI 1200): odhB (Q8CSL9)
- Staphylococcus epidermidis (strain ATCC 35984 / DSM 28319 / BCRC 17069 / CCUG 31568 / BM 3577 / RP62A): odhB (Q5HPC7)
- Staphylococcus haemolyticus (strain JCSC1435): odhB (Q4L6C3)
- Staphylococcus saprophyticus subsp. saprophyticus (strain ATCC 15305 / DSM 20229 / NCIMB 8711 / NCTC 7292 / S-41): odhB (Q49XM4)
- Sus scrofa (Pig): DLST (Q9N0F1)
- Takifugu rubripes (Japanese pufferfish) (Fugu rubripes): dlst (Q90512)
